Organism: Mycobacterium ulcerans (strain Agy99)

Member: Glucose-1-phosphate adenylyltransferase, gene glgC (MUL_4526), UniProt A0PVW7, EC 2.7.7.27
  alpha-D-glucose 1-phosphate + ATP + H(+) = ADP-alpha-D-glucose + diphosphate [RHEA:12120]
  Function: Involved in the biosynthesis of ADP-glucose, a building block, required in the biosynthesis of maltose-1-phosphate (M1P) and in the elongation reactions to produce linear alpha-1,4-glucans. Catalyzes the reaction between ATP and alpha-D-glucose 1-phosphate (G1P) to produce pyrophosphate and ADP-Glc.
  Evidence for the pathway: curator inference

Pathway: capsule polysaccharide biosynthesis (capsule biogenesis) in Mycobacterium ulcerans (strain Agy99).
